Reaction: tetracenomycin-A2,NADPH:oxygen oxidoreductase (tetracenomycin-C-forming)
KEGG reaction R06704

Equation
Tetracenomycin A2 + 2 Oxygen + H2O + 2 NADPH + 2 H+ <=> Tetracenomycin C + 2 NADP+ + 2 H2O

Compounds
* H2O (C00001, H2O)
* NADPH (C00005, C21H30N7O17P3)
* NADP+ (C00006, C21H29N7O17P3)
* Oxygen (C00007, O2)
* H+ (C00080, H)
* Tetracenomycin C (C06801, C23H20O11)
* Tetracenomycin A2 (C12371, C23H18O8)

Substrate-product pairs
* NADPH / NADP+ (RC00001)
* Tetracenomycin C / Tetracenomycin A2 (RC02681)

Pathways
* Biosynthesis of type II polyketide products (map01057)
* Metabolic pathways (map01100)
* Biosynthesis of secondary metabolites (map01110)

Modules
* Tetracenomycin C/8-demethyltetracenomycin C biosynthesis, tetracenomycin F2 => tetracenomycin C/8-demethyltetracenomycin C (M00783)

Enzymes
* tetracenomycin A2 monooxygenase-dioxygenase (EC 1.14.13.200)

Orthologs
* tetracenomycin A2 monooxygenase-dioxygenase (tcmG, elmG, K15972)

Cross-references
* RHEA: 42823

References
* Rafanan ER Jr et al. Triple hydroxylation of tetracenomycin A2 to tetracenomycin C involving two molecules of O(2) and one molecule of H(2)O. Org Lett 2:3225-7 (2000) PMID:11009387
